Ortholog: glycerol-3-phosphate cytidylyltransferase
KEGG ortholog K00980
Symbol: tagD
EC: 2.7.7.39

## Reactions catalysed
* CTP + sn-Glycerol 3-phosphate <=> Diphosphate + CDP-glycerol (R00856)

## Pathways
* Glycerophospholipid metabolism (map00564)

## Functional classification
* Enzymes > 2. Transferases > 2.7  Transferring phosphorus-containing groups > 2.7.7  Nucleotidyltransferases > 2.7.7.39  glycerol-3-phosphate cytidylyltransferase

## Genes in model organisms
* Bacillus subtilis subsp. subtilis 168: tagD

## Cross-references
* COG: COG0615

## References
* Pattridge KA et al. Glycerol-3-phosphate cytidylyltransferase. Structural changes induced by binding of CDP-glycerol and the role of lysine residues in catalysis. J Biol Chem 278:51863-71 (2003) doi:10.1074/jbc.M306174200
